Pathway: L-isoleucine biosynthesis
Organism: Campylobacter lari (strain RM2100 / D67 / ATCC BAA-1060)

Class: Amino-acid biosynthesis

Sub-pathway: L-isoleucine from 2-oxobutanoate
Step 2 of 4: Ketol-acid reductoisomerase (NADP(+)), gene ilvC (Cla_0948), UniProt B9KCI3, EC 1.1.1.86
  (2R)-2,3-dihydroxy-3-methylbutanoate + NADP(+) = (2S)-2-acetolactate + NADPH + H(+) [RHEA:22068]
  (2R,3R)-2,3-dihydroxy-3-methylpentanoate + NADP(+) = (S)-2-ethyl-2-hydroxy-3-oxobutanoate + NADPH + H(+) [RHEA:13493]
  Cofactors: Mg(2+)
  Function: Involved in the biosynthesis of branched-chain amino acids (BCAA). Catalyzes an alkyl-migration followed by a ketol-acid reduction of (S)-2-acetolactate (S2AL) to yield (R)-2,3-dihydroxy-isovalerate. In the isomerase reaction, S2AL is rearranged via a Mg-dependent methyl migration to produce 3-hydroxy-3-methyl-2-ketobutyrate (HMKB). In the reductase reaction, this 2-ketoacid undergoes a metal-dependent reduction by NADPH to yield (R)-2,3-dihydroxy-isovalerate.
  Evidence for the pathway: by sequence model
Step 3 of 4: Dihydroxy-acid dehydratase, gene ilvD (Cla_1541), UniProt B9KE56, EC 4.2.1.9
  (2R)-2,3-dihydroxy-3-methylbutanoate => 3-methyl-2-oxobutanoate + H2O [RHEA:24809]
  (2R,3R)-2,3-dihydroxy-3-methylpentanoate => (S)-3-methyl-2-oxopentanoate + H2O [RHEA:27694]
  Cofactors: [2Fe-2S] cluster, Mg(2+)
  Function: Functions in the biosynthesis of branched-chain amino acids. Catalyzes the dehydration of (2R,3R)-2,3-dihydroxy-3-methylpentanoate (2,3-dihydroxy-3-methylvalerate) into 2-oxo-3-methylpentanoate (2-oxo-3-methylvalerate) and of (2R)-2,3-dihydroxy-3-methylbutanoate (2,3-dihydroxyisovalerate) into 2-oxo-3-methylbutanoate (2-oxoisovalerate), the penultimate precursor to L-isoleucine and L-valine, respectively.
  Evidence for the pathway: by sequence model
